MNXR196732: olivetol synthase (triketide synthase)

Reaction: hexanoyl-CoA (MNXM1103616) + 2 malonyl-CoA (MNXM1106093) + 2 H(+) (MNXM1) = 3,5-dioxodecanoyl-CoA (MNXM1372598) + 2 CO2 (MNXM13) + 2 CoA (MNXM727276)
Mass and charge balanced.
Compounds:
- hexanoyl-CoA (MNXM1103616; chebi:62620), C27H42N7O17P3S, charge -4, SMILES CCCCCC(=O)SCCNC(=O)CCNC(=O)[C@H](O)C(C)(C)COP(=O)([O-])OP(=O)([O-])OC[C@H]1O[C@@H](N2C=NC3=C2N=CN=C3N)[C@H](O)[C@@H]1OP(=O)([O-])[O-]
- malonyl-CoA (MNXM1106093; chebi:57384), C24H33N7O19P3S, charge -5, SMILES CC(C)(COP(=O)([O-])OP(=O)([O-])OC[C@H]1O[C@@H](N2C=NC3=C2N=CN=C3N)[C@H](O)[C@@H]1OP(=O)([O-])[O-])[C@@H](O)C(=O)NCCC(=O)NCCSC(=O)CC(=O)[O-]
- H(+) (MNXM1; mnx:PROTON), H, charge 1, SMILES [H+]
- 3,5-dioxodecanoyl-CoA (MNXM1372598; seedM:cpd31921), C31H46N7O19P3S, charge -4, SMILES CCCCCC(O)=CC(=O)CC(=O)SCCNC(=O)CCNC(=O)[C@H](O)C(C)(C)COP(=O)([O-])OP(=O)([O-])OC[C@H]1O[C@@H](N2C=NC3=C(N)N=CN=C32)[C@H](O)[C@@H]1OP(=O)([O-])[O-]
- CO2 (MNXM13; chebi:16526), CO2, charge 0, SMILES O=C=O
- CoA (MNXM727276; chebi:57287), C21H32N7O16P3S, charge -4, SMILES CC(C)(COP(=O)([O-])OP(=O)([O-])OC[C@H]1O[C@@H](N2C=NC3=C2N=CN=C3N)[C@H](O)[C@@H]1OP(=O)([O-])[O-])[C@@H](O)C(=O)NCCC(=O)NCCS

The same reaction in each source database:
- ModelSEED rxn45502 (olivetol synthase (triketide synthase)): 2 H+ + 2 Malonyl-CoA + Hexanoyl-CoA = 2 CoA + 2 CO2 + 3,5-dioxodecanoyl-CoA
